Npvf
Organism: Mus musculus
Protein name: Pro-FMRFamide-related neuropeptide VF

Receptors in cell-cell communication lists:
Npffr2 (Neuropeptide FF receptor 2): listed by Baccin 2020, Cain 2020, CellChatDB v2, CellTalkDB, ConnectomeDB2025, LIANA mouse consensus, NicheNet v1, OmniPath ligrecextra, Skelly 2018; NPVF signalling; secreted signaling; inferred from the human pair; stimulation; secreted ligand; curators' verdict: not expressed; PMID 29106375, 21945715, 11481330, 12242085, 12421602
Npffr1: listed by Baccin 2020, Cain 2020, CellChatDB v2, CellTalkDB, ConnectomeDB2025, LIANA mouse consensus, NicheNet v1, Skelly 2018; NPVF signalling; secreted signaling; inferred from the human pair; secreted ligand; curators' verdict: not expressed; PMID 29106375, 21945715, 11481330, 11024015, 12242085, 12421602, 17337079
Abl1 (Tyrosine-protein kinase ABL1): listed by Ding 2016
E9Q468: listed by OmniPath ligrecextra; stimulation; PMID 17337079, 12242085, 11024015, 29106375, 11481330, 12421602
Fyn (Tyrosine-protein kinase Fyn): listed by Ding 2016